Pathway figure: The proposed relationship of MYC, LMP2A, and p27kip1in lymphoma development
Paper: Epstein-Barr virus latent membrane protein 2A enhances MYC-driven cell cycle progression in a mouse model of B lymphoma. Kamonwan Fish, et al. Blood. 2014 Jan 23;123(4):530-540. PMC3901066, Figure 7
Candidate Homo sapiens genes, from OCR of the figure and alias matching: CDKN1B, MYC, TP53

Caption: The proposed relationship of MYC, LMP2A, and p27kip1in lymphoma development. (Top) In an λ-MYC mouse model, overexpression of MYC results in repression of Cdkn1b transcription and increases p27kip1 degradation, leading to an increase in proliferation. The remaining pool of p27kip1 partially impedes MYC-induced cell cycle progression and downregulates MYC. Abundant expression of MYC also induces p53 pathway activation. Both p27kip1 and p53 are able to prevent uncontrolled proliferation for a certain length of time. At a later step, selection pressure forces deregulated MYC cells to overcome the apoptosis mechanism mediated by p53, and a lymphoma develops. (Bottom) In the presence of LMP2A, p27kip1 turnover is more rapid and weakens the MYC repression network, resulting in a high level of MYC. Although the p53 pathway is induced as a result of overexpression of MYC, cell cycle progression and proliferation outpaces the rate of apoptosis. A severely low level of p27kip1 may relieve the selection pressure, and a lymphoma develops without the need to inactivate the p53 pathway.
